Pathway figure: c-Rel Is a Myeloid Checkpoint for Cancer Immunotherapy
Paper: PMC7808269
Automatic matches of the figure's words to Homo sapiens gene names (unchecked): LCN2, APOE, IL12A, IL20, INHBA, MMP9, SERPINE1, IL27, CHI3L1, IL1B, ANGPTL2, IL12B, IL18, IL10, CCL2, PLAU, CSF3, HP, IFNA4, PF4, IGFBP4, LTF, CCL7, PRTN3, IL15, IFNB1, VCAN, CP, CFB, CSF2, HGF, ELANE, SLFN12L, THBS1, TNFSF10, JAG1, PROCR, IFITM2, SLC28A2, CD9, IL2, TLR1, GJA1, ITGB5, HLA-DOA, CD40, GPR84, TREML2, MYD88, ITGA4, IL18RAP, MARCKS, PLSCR1, CD28, ALCAM, GPR183, ICOSLG, KDR, VCAM1, CCR3, CSF2RB, DHX58, CTSC, KMO, CMPK2, OAS3, NLRC5, PSMB9, OASL, SERPINB9, KYNU, RSAD2, NOS2, GBP2, GAB1, AK4, HDC, DIO2, PSMB8, IKBKE, GADD45B, USP18, GBP4, CH25H, GBP6, SERPINB1, IFIT2, ETV5, MAF, TRIM21, BATF, MYC, ADAR, IRF4, ARL4C, ISG20, PIM2, STAT1, NOCT, IRF1, SLFN13, PML, JUN, IRF7, DUSP8, RXRA, ZFP36L2, IRF9, STAT4, DAXX, DUSP16, CCND2, GADD45A, REL, MCM10, STAT2, MX1, MX2, HIVEP2
